Guanosine
Oryzias latipes, Comparative Toxicogenomics Database, MeSH D006151

Effects on cell and tissue processes:
- [bisphenol A affects purine nucleotide metabolic process] which results in increased abundance of Guanosine, in Ovary (PMID 37581432)
